A KEGG ortholog group

[Pathways]
* Mannose type O-glycan biosynthesis (map00515)
* Metabolic pathways (map01100)

[Functional classification]
* KEGG Orthology (KO) > Brite Hierarchies > Protein families: metabolism > Glycosyltransferases
* Enzymes > 2. Transferases > 2.4  Glycosyltransferases > 2.4.1  Hexosyltransferases > 2.4.1.135  galactosylgalactosylxylosylprotein 3-beta-glucuronosyltransferase
* Glycosyltransferases > Glycan extension > O-Glycan

The ortholog described above: galactosylgalactosylxylosylprotein 3-beta-glucuronosyltransferase 1
KEGG ortholog K00735
Symbol: B3GAT1
EC: 2.4.1.135

[Genes in model organisms]
* Homo sapiens (human): B3GAT1
* Mus musculus (house mouse): B3gat1
* Rattus norvegicus (rat): B3gat1
* Danio rerio (zebrafish): b3gat1b, b3gat1a

[Cross-references]
* GO: 0015018
* CAZy: GT43

[References]
* Terayama K et al. Cloning and functional expression of a novel glucuronyltransferase involved in the biosynthesis of the carbohydrate epitope HNK-1. Proc Natl Acad Sci U S A 94:6093-8 (1997) PMID:9177175
* Terayama K et al. Purification and characterization of a glucuronyltransferase involved in the biosynthesis of the HNK-1 epitope on glycoproteins from rat brain. J Biol Chem 273:30295-300 (1998) PMID:9804790
